Organism: Acetivibrio thermocellus (strain ATCC 27405 / DSM 1237 / JCM 9322 / NBRC 103400 / NCIMB 10682 / NRRL B-4536 / VPI 7372) (Clostridium thermocellum)

Sub-pathway: isopentenyl diphosphate from 1-deoxy-D-xylulose 5-phosphate
Step 1 of 6: 1-deoxy-D-xylulose 5-phosphate reductoisomerase, gene dxr (Cthe_0999), UniProt A3DE52, EC 1.1.1.267
  1-deoxy-D-xylulose 5-phosphate + NADPH + H(+) => 2-C-methyl-D-erythritol 4-phosphate + NADP(+) [RHEA:13717]
  Cofactors: Mg(2+), Mn(2+)
  Function: Catalyzes the NADPH-dependent rearrangement and reduction of 1-deoxy-D-xylulose-5-phosphate (DXP) to 2-C-methyl-D-erythritol 4-phosphate (MEP).
  Evidence for the pathway: by sequence model
Step 3 of 6: 4-diphosphocytidyl-2-C-methyl-D-erythritol kinase, gene ispE (Cthe_2403), UniProt A3DI26, EC 2.7.1.148
  4-CDP-2-C-methyl-D-erythritol + ATP = 4-CDP-2-C-methyl-D-erythritol 2-phosphate + ADP + H(+) [RHEA:18437]
  Function: Catalyzes the phosphorylation of the position 2 hydroxy group of 4-diphosphocytidyl-2C-methyl-D-erythritol.
  Evidence for the pathway: by sequence model

Pathway: isopentenyl diphosphate biosynthesis via DXP pathway (isoprenoid biosynthesis) in Acetivibrio thermocellus (strain ATCC 27405 / DSM 1237 / JCM 9322 / NBRC 103400 / NCIMB 10682 / NRRL B-4536 / VPI 7372) (Clostridium thermocellum).
